Curated chemical-gene interactions, Comparative Toxicogenomics Database
Organism: Homo sapiens

The compound results in increased activity of protein:
- ESR1, ESR2 (PMID 15064155)
- ERBB2 (PMID 11222871)
- NR1I3 (PMID 28927721)

The compound results in increased expression of mRNA:
- PGR, TFF1 (PMID 16242299)

The compound results in decreased expression of protein:
- GJA1 (PMID 8738476)

Interactions in context:
- Dihydrotestosterone inhibits the reaction [the compound results in increased activity of AR protein] (PMID 15064155)
- the compound binds to and results in increased activity of NR1I2 protein (PMID 21115097)
- ICI 164384 inhibits the reaction [the compound results in increased expression of PGR mRNA] (PMID 16242299)
- the compound inhibits the reaction [SLC18A2 protein results in increased uptake of Dopamine] (PMID 10499361)
- ICI 164384 inhibits the reaction [the compound results in increased expression of TFF1 mRNA] (PMID 16242299)

Effects on cell and tissue processes:
- the compound affects cholesterol metabolic process, in Serum (PMID 22421054)
- the compound results in decreased DNA methylation, in Blood (PMID 20064773)

Compound: Heptachlor Epoxide (MeSH D006534)
